Ligand: amisulpride
Type: synthetic organic, approved drug

Targets:
D2 receptor [DRD2] (antagonist; pKi 7.9-8.0; human; PMID 1354163, 8099194)
D2 receptor [DRD2] (antagonist; pKi 7.8; human; PMID 1975644)
D3 receptor [Drd3] (antagonist; pKi 7.4; rat; PMID 1975644)